Acción de fármacos sobre la Peroxidación Lipidica (PW126986)

Organism: Homo sapiens
Category: Drug Action

Proteins:
Caspase-9 (CASP9, P55211); Cytochrome c1, heme protein, mitochondrial (CYC1, P08574); Cellular tumor antigen p53 (TP53, P04637); Apoptosis regulator BAX (BAX, Q07812); Bcl-2 homologous antagonist/killer (BAK1, Q16611)

Compounds and other labels in the diagram:
1-Methylhistidine; 3,4-Methylenedioxyamphetamine; Ascorbic acid; Protein; α-Tocopherol